Curated chemical-gene interactions, Comparative Toxicogenomics Database
Organism: Homo sapiens

The compound binds to protein:
- MGMT (PMID 12974631)

Compound: 4,4'-dipyridyl disulfide (MeSH C007542)
